Pathway figure: NFKB inhibition by A20 in the TNFR1 signaling pathway
Paper: Regulation of NF-κB signaling by the A20 deubiquitinase. Noula Shembade, et al. Cell Mol Immunol. 2012 Mar;9(2):123-130. PMC3532050, F1
Automatic matches of the figure's words to Homo sapiens gene names (unchecked): TNF, TRAF2, TRAF5, TRADD, TAX1BP1, RNF11, ITCH, RELA
Automatic matches of the figure's words to Mus musculus gene names (unchecked): Tnf, Traf2, Traf5, Tradd, Tax1bp1, Rnf11, Itch, Rela

Caption: Mechanisms of NF-κB inhibition by A20 in the TNFR1 signaling pathway. A20 is induced by NF-κB in the TNFR1 pathway and functions in a negative feedback loop. The A20 adaptor molecule TAX1BP1 is phosphorylated on Ser593 and Ser624 by IKKα which nucleates the A20 ubiquitin-editing complex and is essential for interactions between TAX1BP1, Itch, RNF11 and A20. The A20 ubiquitin-editing complex inhibits RIP1 K63-linked polyubiquitination to terminate NF-κB signaling downstream of TNFR1. IKK, IκB kinase; RNF11, ring finger protein 11; TAX1BP1, Tax1-binding protein 1; TNFR1, TNF receptor 1.
